MNXR151102: carboxypeptidase Taq

Reaction: a proteinogenic amino acid + C-terminal proteinogenic amino-acid residue = a carboxypeptidase Taq substrate + H2O
Not balanced or not checked.
Compounds:
- a proteinogenic amino acid (MNXM1075; metacycM:Amino-Acids-20), C2H4NO2*, charge 0, SMILES [*][C@H]([NH3+])C(=O)[O-]
- C-terminal proteinogenic amino-acid residue (MNXM729060; chebi:90782), C2H2NO2*2, charge -1, SMILES [*]N[C@@H]([*])C(=O)[O-]
- a carboxypeptidase Taq substrate (MNXM1089703; metacycM:Carboxypeptidase-Taq-Substrates), C4H4N2O3*3, charge -1, SMILES [*]N[C@@H]([*])C(=O)N[C@@H]([*])C(=O)[O-]
- H2O (WATER; mnx:WATER), H2O, charge 0, SMILES [H]O[H]
EC numbers: 3.4.17.19 (carboxypeptidase Taq)

The same reaction in each source database:
- MetaCyc 3.4.17.19-RXN: a carboxypeptidase Taq substrate + H2O => a proteinogenic amino acid + a peptide
